A KEGG ortholog group

## Functional classification
  KEGG Orthology (KO) > Brite Hierarchies > Protein families: genetic information processing > Transcription factors
  Transcription factors > Prokaryotic type > Helix-turn-helix > LuxR family

Name of this ortholog: LuxR family transcriptional regulator, regulator of transport and utilization of aryl beta-glucosides
KEGG ortholog K22650
Symbol: bglJ

## Genes in model organisms
  Escherichia coli K-12 MG1655: bglJ

## Cross-references
  COG: COG2197

## References
  Giel M et al. A mutation in a new gene, bglJ, activates the bgl operon in Escherichia coli K-12. Genetics 143:627-35 (1996) PMID:8725214
